Riboflavin metabolism in Thermotoga maritima MSB8
Subsystem of Published model T_Maritima, a genome-scale metabolic model of Thermotoga maritima MSB8. It holds 2 reactions and 2 genes.
The model file names no subsystems; reactions are grouped by the subsystem or pathway that their identifiers have in BiGG, VMH, KEGG or MetaCyc, so a group may be only a fragment of its pathway.

1. GTP cyclohydrolase II
   GTP + 3 H2O → 2,5-Diamino-6-hydroxy-4-(5'-phosphoribosylamino)-pyrimidine + Formate + 2 H+ + Diphosphate  (cytoplasm)
   Genes: TM_1826

2. diaminohydroxyphosphoribosylaminopyrimidine deaminase
   2,5-Diamino-6-hydroxy-4-(5'-phosphoribosylamino)-pyrimidine + H2O + H+ → 5-Amino-6-(5'-phosphoribosylamino)uracil + Ammonium  (cytoplasm)
   Genes: TM_1828